Compound: Didemethylcitalopram
KEGG compound C16609

Properties:
- Formula: C18H17FN2O
- Exact mass: 296.1325
- Mol weight: 296.34

Reactions:
- Demethylcitalopram <=> Didemethylcitalopram (R08345, EC 1.14.14.1)
- Didemethylcitalopram + H2O + Oxygen <=> Citalopram aldehyde + Ammonia + Hydrogen peroxide (R08348, EC 1.4.3.4)

Pathways:
- Drug metabolism - cytochrome P450 (map00982)

Cross-references:
- CAS: 62498-69-5
- PubChem: 51090935
- ChEBI: 80604
- NIKKAJI: J324.094K
